Organism: Saccharolobus islandicus (strain M.14.25 / Kamchatka #1) (Sulfolobus islandicus)

Sub-pathway: (S)-dihydroorotate from bicarbonate
Step 1 of 3: Carbamoyl phosphate synthase large chain, gene carB (M1425_1493), UniProt C3MW21, EC 6.3.4.16, 6.3.5.5
  hydrogencarbonate + L-glutamine + 2 ATP + H2O = carbamoyl phosphate + L-glutamate + 2 ADP + phosphate + 2 H(+) [RHEA:18633]
  hydrogencarbonate + NH4(+) + 2 ATP = carbamoyl phosphate + 2 ADP + phosphate + 2 H(+) [RHEA:18029]
  Cofactors: Mg(2+), Mn(2+)
  Evidence for the pathway: by sequence model
Step 2 of 3: Aspartate carbamoyltransferase catalytic subunit, gene pyrB (M1425_1518), UniProt C3MW45, EC 2.1.3.2
  carbamoyl phosphate + L-aspartate = N-carbamoyl-L-aspartate + phosphate + H(+) [RHEA:20013]
  Evidence for the pathway: by sequence model

Pathway: UMP biosynthesis via de novo pathway (pyrimidine metabolism) in Saccharolobus islandicus (strain M.14.25 / Kamchatka #1) (Sulfolobus islandicus).
